taurine degradation III (MetaCyc pathway; reactions matched in BKMS-react)

1. taurine + 2-oxoglutarate = 2-sulfoacetaldehyde + L-glutamate
   enzyme: taurine-2-oxoglutarate transaminase (EC 2.6.1.55)
   note: natural substrates
   ids: KEGG R01684; MetaCyc RXN-2301; BRENDA BR47391
Gene names in square brackets are Swiss-Prot proteins with that EC number.